Organism: Homo sapiens

Regulation collected from pathway and interaction resources:
1. TSLP (Thymic stromal lymphopoietin) acts on [this complex] [CellChatDB, Cellinker, ICELLNET; PMID 11418668]

Intercellular roles and location: cell surface, ecm, extracellular, intracellular, ligand, plasma membrane, plasma membrane transmembrane, receptor, secreted, transmembrane

Target: CRLF2+IL7R
Identifier: complex of P16871_Q9HC73